EGF (Homo sapiens): relations recorded in Comparative Toxicogenomics Database
This database curates links between chemicals and genes. Its gene-to-gene pairs are inferred by rule, often only because both genes are linked to the same chemical, so the cited papers may not show a direct effect.

EGF catalyses a step that precedes the step catalysed by ABCC4 [PMID 17805209, 22155354, 27659809]; APP [PMID 15613483, 17805209, 28721267]; CGA [PMID 17805209, 21251947, 25016925]; CYP4A11 [PMID 17805209, 23747687]; EGFR [PMID 16213893, 17805209]; F2 [PMID 17805209, 26385185]; IL1A [PMID 1502195, 2458983]; IL1B [PMID 11882577, 12681956, 15180920, 17605605, 17805209, 21878375 and 3 more]; IL4 [PMID 17805209, 19767084, 23688403]; PLA2G4A [PMID 17805209, 20850495]; PTGS2 [PMID 17805209, 18187276, 20850495, 21913898]; TNF [PMID 16784723, 17192516, 17805209, 18549505, 21334316, 32613688].
EGF changes the state of A1BG [PMID 1502195, 23896426]; A2M [PMID 1502195, 23896426]; ADRB2 [PMID 1502195, 11752207, 16567806]; AGT [PMID 1502195, 23896426]; AHSG [PMID 1502195, 23896426]; AKT1 [PMID 1374684, 1381348, 2466336, 2833705, 7543144, 7624799 and 118 more]; AKT1S1; ALB [PMID 1502195, 17034863, 23896426]; ALDOA [PMID 1502195, 14534351]; ALG2 [PMID 1502195, 11527950, 18997320]; ALK [PMID 1374684, 1381348, 2466336, 2833705, 7543144, 7624799 and 117 more]; ALOX5 [PMID 7577949, 11527950]; ALPP [PMID 11527950, 16815919]; AMBP [PMID 1502195, 23896426]; ANXA5 [PMID 11527950, 11578147, 16076491]; AOC1 [PMID 11527950, 12072962]; APCS [PMID 1502195, 23896426]; APLP1 [PMID 1502195, 24855651]; APLP2 [PMID 1502195, 24855651]; APOA1 [PMID 1502195, 23896426]; APOA2 [PMID 1502195, 23896426]; APOA4 [PMID 1502195, 23896426]; APOB [PMID 1502195, 23896426]; APOE [PMID 1502195, 23896426]; APOL1 [PMID 1502195, 23896426].
EGF changes the state of APP [PMID 1502195, 15699049, 16266835, 16325427, 16404590, 16648635 and 4 more]; ARAF; ARNT [PMID 1502195, 11739637]; ASPA [PMID 1502195, 17027983, 17194761]; ATF1 [PMID 12164941, 17805209]; ATF3 [PMID 17805209, 30409902]; ATP5PF [PMID 15949477, 35385781]; ATXN3 [PMID 1502195, 17300980]; BAD [PMID 1313189, 7523573, 10200443, 10395296, 11031259, 11777929 and 5 more]; BAX [PMID 1313189, 7523573, 10200443, 10395296, 10438487, 11031259 and 8 more]; BCL2 [PMID 17136320, 35385781]; BDKRB1 [PMID 1502195, 11880373]; BID [PMID 1502195, 11527950, 15613483, 16606632, 19284563, 19464277 and 3 more]; BRAF; C1QB [PMID 1502195, 23896426]; C1QC [PMID 1502195, 23896426]; C1R [PMID 1502195, 23896426]; C1S [PMID 1502195, 23896426]; C3 [PMID 1502195, 23896426]; C4B [PMID 1502195, 23896426]; C4BPA [PMID 1502195, 23896426]; C4BPB [PMID 1502195, 23896426]; C5 [PMID 1502195, 23896426]; C6 [PMID 1502195, 23896426]; C8A [PMID 1502195, 23896426].
EGF changes the state of C8B [PMID 1502195, 23896426]; C8G [PMID 1502195, 23896426]; CACNA1C; CALM1 [PMID 11527950, 15381065, 15628869, 19341767]; CAPN1 [PMID 11527950, 31398423]; CASP3 [PMID 1502195, 16472982, 16799065, 17805209, 19437449, 19464277 and 6 more]; CASP9 [PMID 1502195, 17805209, 25094029, 29115570]; CASR [PMID 11527950]; CBL [PMID 7657591, 9851973, 10514377, 10635327, 12218189, 12593796 and 8 more]; CCL2 [PMID 17805209, 21913898]; CCL3 [PMID 17805209, 21913898]; CCL4 [PMID 17805209, 21913898]; CCS [PMID 1502195, 15736924]; CDH1 [PMID 1502195, 7962096, 8081883, 14517306, 16844947, 18316596]; CDK5R1 [PMID 11527950, 18242949]; CFB [PMID 1502195, 23896426]; CFH [PMID 1502195, 23896426]; CFI [PMID 1502195, 23896426]; CLU [PMID 1502195, 23896426]; CP [PMID 1502195, 11527950, 17242517, 23896426]; CPN1 [PMID 1502195, 23896426]; CPN2 [PMID 1502195, 23896426]; CREB1 [PMID 12164941, 17805209]; CSNK2A1 [PMID 1502195, 22317921]; CTNNB1 [PMID 1502195, 7962096, 8081883, 14517306, 16844947, 18316596].
EGF changes the state of CXCL10 [PMID 17805209, 21913898]; CXCL8 [PMID 1502195, 16606632, 17709599, 17805209, 18832182, 21533553 and 2 more]; CYP19A1 [PMID 17805209, 19001523, 20351196, 30409902]; DCD [PMID 1502195, 23896426]; DDIT3 [PMID 17709599, 17805209]; DSP [PMID 1502195, 23896426]; EEF1A1 [PMID 1502195, 14534351]; EGFR [PMID 1688559, 1706616, 2022652, 2543678, 7478576, 7556068 and 40 more]; ELK1; ENO1 [PMID 1502195, 14534351]; EP300 [PMID 17805209, 30409902]; ERBB2 [PMID 1688559, 1706616, 2022652, 2543678, 7478576, 7556068 and 29 more]; ERBB3 [PMID 1688559, 1706616, 2022652, 2543678, 7478576, 7556068 and 24 more]; ESR1 [PMID 1502195, 14640689]; ESRRA [PMID 17805209, 20351196]; F12 [PMID 1502195, 23896426]; F13B [PMID 1502195, 23896426]; F2 [PMID 1502195, 23896426]; F8 [PMID 11513607, 11527950]; FCN3 [PMID 1502195, 23896426]; FGA [PMID 1502195, 23896426]; FN1 [PMID 1502195, 23896426]; GABBR1 [PMID 11527950, 15627515]; GABBR2 [PMID 11527950, 15627515]; GAPDH [PMID 1502195, 14534351].
EGF changes the state of GAST [PMID 9277405, 11527950]; GCLC [PMID 1502195]; GH1 [PMID 1502195, 12915731]; GLRA1 [PMID 1502195, 16842826]; GRB2 [PMID 1374684, 1381348, 2466336, 2833705, 7543144, 7624799 and 136 more]; GSN [PMID 1502195, 23896426]; HBA1 [PMID 1502195, 23896426]; HBA2 [PMID 1502195, 23896426]; HBB [PMID 1502195, 23896426]; HBEGF [PMID 1502195, 12972402]; HDAC1 [PMID 1502195, 16439135]; HDAC4 [PMID 1502195, 16439135]; HDAC8 [PMID 1502195, 16681389]; HIF1A [PMID 1502195, 11739637, 17805209, 30409902]; HMOX1 [PMID 1502195, 17244614]; HP [PMID 1502195, 23896426]; HPGD [PMID 17805209, 25526675]; HPR [PMID 1502195, 23896426]; HPX [PMID 1502195, 23896426]; HRAS [PMID 1371879, 1377053, 1569084, 1645724, 1721591, 1898771 and 118 more]; HRG [PMID 1502195, 23896426]; HRNR [PMID 1502195, 23896426]; HSF1 [PMID 1502195, 16460681, 17244614]; HSPA1A [PMID 1502195, 16460681, 17244614]; ICAM1 [PMID 1502195, 16606632].
EGF changes the state of IFNG [PMID 1502195, 17150331]; IGF1 [PMID 1502195, 9648927]; IGF1R [PMID 1502195, 9648927]; IGF2 [PMID 1502195, 9648927]; IGFALS [PMID 1502195, 23896426]; IGH [PMID 1502195, 23896426]; IGHA1 [PMID 1502195, 23896426]; IGHG1 [PMID 1374684, 1381348, 1502195, 2466336, 2833705, 7517665 and 121 more]; IGHG4 [PMID 1374684, 1381348, 1502195, 2466336, 2833705, 7517665 and 121 more]; IGHM [PMID 1374684, 1381348, 1502195, 2466336, 2833705, 7543144 and 123 more]; IGK [PMID 1502195, 23896426]; IGKV1-17 [PMID 1374684, 1381348, 1502195, 2466336, 2833705, 7517665 and 128 more]; IGKV3-20 [PMID 1374684, 1381348, 1502195, 2466336, 2833705, 7517665 and 128 more]; IGKV3D-15 [PMID 1502195, 23896426]; IGL [PMID 1502195, 23896426]; IGLV3-21 [PMID 1374684, 1381348, 1502195, 2466336, 2833705, 7517665 and 128 more]; IKBKB [PMID 1502195, 17029595]; IL10 [PMID 1502195, 17150331]; IL12A [PMID 11369638, 17805209]; IL12B [PMID 11369638, 17805209]; IL13 [PMID 15788148, 17805209]; IL1B [PMID 1502195, 2107032, 8980878, 9368606, 11527950, 15613483 and 2 more]; IL2 [PMID 11527950, 21320518, 22429591, 35385781]; IL3 [PMID 1502195, 1530641]; IL4 [PMID 15788148, 17805209].
EGF changes the state of IL5 [PMID 15788148, 17805209]; IL6 [PMID 1502195, 15379866, 16606632, 17805209, 20388727, 21533553 and 1 more]; IL6ST [PMID 1502195, 16606632]; INS [PMID 1502195, 16362452, 16969698]; ITGB1BP2 [PMID 11527950, 23184943]; ITIH1 [PMID 1502195, 11527950, 16768462, 23896426]; ITIH2 [PMID 1502195, 11527950, 16768462, 23896426]; ITIH3 [PMID 1502195, 23896426]; ITIH4 [PMID 1502195, 23896426]; JCHAIN [PMID 1502195, 23896426]; JUN; JUP [PMID 1502195, 23896426]; KLK3 [PMID 1502195, 17253189]; KLKB1 [PMID 1502195, 23896426]; KNG1 [PMID 1502195, 23896426]; KRT1 [PMID 1502195, 23896426]; KRT10 [PMID 1502195, 23896426]; KRT14 [PMID 1502195, 23896426]; KRT16 [PMID 1502195, 23896426]; KRT2 [PMID 1502195, 23896426]; KRT5 [PMID 1502195, 23896426]; KRT6A [PMID 1502195, 23896426]; KRT9 [PMID 1502195, 23896426]; LATS1 [PMID 1502195, 35027733]; LATS2 [PMID 1502195, 35027733].
EGF changes the state of LBP [PMID 1502195, 23896426]; LYZ [PMID 15613483, 23355332]; MAP2K1; MAP2K2; MAPK1 [PMID 15542774, 22317921, 22553343, 22843788, 26006730]; MAPK3 [PMID 1313189, 7523573, 10200443, 10395296, 11031259, 11350735 and 11 more]; MAPK8 [PMID 1313189, 7523573, 8878481, 9362518, 10200443, 10318845 and 29 more]; MAPK9 [PMID 1313189, 7523573, 8878481, 9362518, 10200443, 10318845 and 29 more]; MARCO [PMID 11527950, 18836211]; MDM2 [PMID 1502195, 15542774, 16965791]; MDM4 [PMID 1502195, 16965791]; MGMT [PMID 1502195, 12549918, 12974631]; MGP [PMID 11527950, 18369157]; MID1 [PMID 1502195, 16529770]; MMP1; MMP2 [PMID 11527950, 11929863, 17561096, 22314268, 33325633, 35385781]; MMP3 [PMID 1502195, 12972402]; MMP9 [PMID 1502195, 11527950, 16606632, 17137715, 17805209, 19880272 and 1 more]; MT1A [PMID 1502195, 10548558, 20329713, 22242602]; MT2A [PMID 1459136, 1502195, 11087412, 15698955, 16460681, 17224279 and 1 more]; MT3 [PMID 1502195, 11087412, 11994011, 12081484, 12220637, 12405537 and 8 more]; MTF1 [PMID 1459136, 1502195, 16460681, 21883094]; MTOR [PMID 1614535, 10499523, 15051500]; MUC5AC; NFE2L2.
EGF changes the state of NFKBIA [PMID 1502195, 17029595]; NME1 [PMID 1502195, 14534351]; NR2F2 [PMID 17805209, 19001523]; NR5A1 [PMID 17805209, 19001523]; OCLN [PMID 11054866, 11527950]; ORM2 [PMID 1502195, 23896426]; P4HB [PMID 1502195, 14534351]; PARP1 [PMID 1502195, 15966574, 16472982, 16799065, 17805209, 19289254 and 9 more]; PCDH19 [PMID 11527950, 18469813]; PDIA3 [PMID 1502195, 14534351]; PDPK1 [PMID 1374684, 1381348, 2466336, 2833705, 7543144, 7624799 and 117 more]; PGLYRP2 [PMID 1502195, 14506276, 23896426]; PLG [PMID 1502195, 23896426]; PON1 [PMID 1502195, 23896426]; PRDX1 [PMID 1502195, 14534351]; PRL [PMID 6197504, 11527950]; PRLR [PMID 1502195, 6197504, 11527950, 12915731]; PRNP [PMID 19697239, 35385781]; PSPH [PMID 1502195, 14534351]; PTGDR [PMID 9579725, 17805209, 27636113]; PTGER1 [PMID 17805209, 20335389]; PTGER2 [PMID 17805209, 27636113, 30102254]; PTGER3 [PMID 17242161, 17805209, 30102254]; PTGS2 [PMID 12164941, 17805209]; PTHLH.
EGF changes the state of PTK2 [PMID 1502195, 10640419, 10806474, 11054866, 11527950, 12107073 and 25 more]; PTPN1 [PMID 7693694, 9355745, 9624118, 11297536, 11864611, 12802338 and 2 more]; PZP [PMID 1502195, 23896426]; RAF1; RELA; RHOA [PMID 1374684, 1381348, 2466336, 2833705, 7543144, 7624799 and 117 more]; RYR1 [PMID 11527950, 15381065, 15628869]; S100A13 [PMID 11527950, 16766622]; S100A2 [PMID 1502195, 11527950, 17050004, 17239974]; S100A7 [PMID 1502195, 23896426]; S100A8 [PMID 1502195, 11527950, 17050004]; S100A9 [PMID 1502195, 11527950, 17050004]; SELENOP [PMID 1502195, 23896426]; SEMG1 [PMID 1502195, 16582407]; SEMG2 [PMID 1502195, 17253189]; SERPINA1 [PMID 1502195, 23896426]; SERPINA3 [PMID 1502195, 23896426]; SERPINA4 [PMID 1502195, 23896426]; SERPINA5 [PMID 1502195, 17253189]; SERPINA6 [PMID 1502195, 23896426]; SERPIND1 [PMID 1502195, 23896426]; SHBG [PMID 1502195, 23896426]; SIRT1 [PMID 17805209, 30409902]; SIVA1 [PMID 1502195, 16683188]; SLC15A1 [PMID 1502195, 21712612].
EGF changes the state of SLC39A7 [PMID 1502195, 22317921]; SLC5A1 [PMID 1502195, 20073493]; SMAD1 [PMID 23566955]; SMAD5 [PMID 23566955]; SOD1 [PMID 1502195, 11527950, 16583143, 17888947, 19325915, 26694608]; SP1 [PMID 1502195, 20073493]; SRC [PMID 7513258, 10397732, 10675331, 11136732, 11257116, 11532961 and 15 more]; STAR [PMID 17805209, 19001523]; STAT1 [PMID 7741752, 8378775, 8621573]; STAT3 [PMID 7680434, 7741752, 8071311, 8140422, 8378774, 8378775 and 7 more]; SUGT1 [PMID 11527950, 23184943]; TF [PMID 1502195, 17034863, 23896426]; TJP1 [PMID 11054866, 11527950]; TNF [PMID 1502195, 2107032, 8980878, 15379866, 15613483, 17805209 and 6 more]; TNFAIP3 [PMID 1502195, 21035309]; TNFAIP6 [PMID 11527950, 16768462]; TNNC1 [PMID 11527950, 18212018]; TP53 [PMID 1502195, 15542774, 16768444, 16909841, 17136320, 17327663 and 4 more]; TP73 [PMID 1502195, 17170001]; TPI1 [PMID 1502195, 14534351]; TRAF1 [PMID 1502195, 21035309]; TTR [PMID 1502195, 17630783, 23896426]; TUFM [PMID 1502195, 14534351]; UMOD [PMID 11527950, 35263610]; VEGFA [PMID 1502195, 16606632, 17805209, 18832182].
EGF changes the state of VTN [PMID 1502195, 23896426]; WNT5A [PMID 11527950, 24658506]; WT1 [PMID 17805209, 19001523]; XPA [PMID 1502195, 10783332, 15265038, 17512921, 28552776].
EGF controls consumption of ethanol [PMID 35385781].
EGF controls expression of A2M [PMID 34480604]; ABCB1 [PMID 24758408]; ABCC1 [PMID 34480604]; ABCE1 [PMID 24758408]; ABHD2 [PMID 24758408]; ACOT6 [PMID 24758408]; ACSL5 [PMID 34480604]; ACTN2 [PMID 34480604]; ADCY3 [PMID 24758408]; ADCY6 [PMID 24758408]; ADRB1 [PMID 24758408]; AFP [PMID 34480604]; AKAP13 [PMID 24758408]; ALB [PMID 34480604]; ALDOA [PMID 34480604]; AMD1 [PMID 24758408]; AMHR2 [PMID 34480604]; ANK3 [PMID 24758408]; ANKH [PMID 24758408]; ANXA1 [PMID 34480604]; APAF1 [PMID 24758408]; APOA1 [PMID 34480604]; AQP3; AR; AREG [PMID 24758408].
EGF controls expression of ARHGAP26 [PMID 24758408]; ARHGAP29 [PMID 24758408]; ARHGEF28 [PMID 24758408]; ARHGEF6 [PMID 24758408]; ARID5B [PMID 24758408]; ARTN [PMID 24758408]; ASCL1 [PMID 34480604]; ASCL2 [PMID 24758408]; ATF4 [PMID 24057571]; ATG5; ATP1B1 [PMID 24758408]; ATP2B1 [PMID 24758408]; ATXN1 [PMID 24758408]; AXIN2 [PMID 24758408]; BAG2 [PMID 24758408]; BCL2 [PMID 24758408]; BCL2L1 [PMID 19437449, 24758408]; BHLHE40 [PMID 24758408]; BIK [PMID 24758408]; BLM [PMID 24758408]; BLNK [PMID 24758408]; BMF [PMID 24758408]; BMP5 [PMID 34480604]; BMP6 [PMID 24758408]; BMP7 [PMID 24758408].
EGF controls expression of BMPR1B [PMID 24758408]; BRCA1 [PMID 24758408]; BTG2 [PMID 24758408]; CA12 [PMID 24758408]; CAB39L [PMID 24758408]; CACHD1 [PMID 24758408]; CAMK2B [PMID 34480604]; CAPN2 [PMID 24758408]; CASK [PMID 24758408]; CASP7 [PMID 24758408]; CASP9 [PMID 24758408]; CASTOR1 [PMID 24758408]; CAT [PMID 35385781]; CAV1 [PMID 19816600]; CBLB [PMID 24758408]; CCDC83 [PMID 24758408]; CCM2L [PMID 24758408]; CCNA1 [PMID 24758408]; CCNB1; CCND1 [PMID 24758408]; CCNE1; CDC20 [PMID 34480604]; CDC6 [PMID 24758408]; CDH1 [PMID 19593637]; CDH10 [PMID 34480604].
EGF controls expression of CDK1; CDK2; CDKN1A; CDKN2B [PMID 24758408]; CDYL2 [PMID 24758408]; CEACAM6 [PMID 34480604]; CEBPG [PMID 24758408]; CEMIP [PMID 24758408]; CEMIP2 [PMID 24758408]; CENPU [PMID 24758408]; CFTR; CGN [PMID 24758408]; CIDEC [PMID 34480604]; CLDN1 [PMID 24758408]; CLIC3 [PMID 24758408]; CLMN [PMID 24758408]; CNKSR3 [PMID 24758408]; COL12A1 [PMID 24758408]; COL3A1 [PMID 34480604]; CPXM2 [PMID 24758408]; CREM [PMID 24758408]; CRIM1 [PMID 24758408]; CRYAB [PMID 34480604]; CSGALNACT1 [PMID 24758408]; CTSD [PMID 24758408].
EGF controls expression of CXCL12 [PMID 24758408]; CXCR4 [PMID 24758408]; CYP24A1 [PMID 34480604]; CYP26B1 [PMID 34480604]; CYP3A5 [PMID 34480604]; DAPK2 [PMID 24758408]; DCC [PMID 34480604]; DCN [PMID 34480604]; DCX [PMID 34480604]; DHRS9 [PMID 34480604]; DLC1 [PMID 24758408]; DNAJB1 [PMID 34480604]; DNAJC12 [PMID 24758408]; DOK7 [PMID 24758408]; DSC2 [PMID 24758408]; DSN1 [PMID 24758408]; DYNLT3 [PMID 24758408]; DZIP3 [PMID 24758408]; E2F3 [PMID 24758408]; E2F5 [PMID 24758408]; EBF1 [PMID 34480604]; EBF3 [PMID 34480604]; ECSCR [PMID 34480604]; EFR3B [PMID 24758408]; EGFR.
EGF controls expression of EGLN3 [PMID 24758408, 34480604]; EGR1 [PMID 24758408]; EGR3 [PMID 24758408]; EHMT1 [PMID 28787001]; EHMT2 [PMID 28787001]; ELAVL3 [PMID 34480604]; ELAVL4 [PMID 34480604]; ELF4 [PMID 24758408]; ELF5 [PMID 24758408]; ELL2 [PMID 24758408]; EMX2 [PMID 34480604]; ENO2 [PMID 29698629]; ENPP1 [PMID 24758408]; EPAS1 [PMID 24758408]; EPHA4 [PMID 24758408]; ERBB3 [PMID 24758408]; ESRG [PMID 34480604]; ETV5 [PMID 24758408]; F2RL1 [PMID 24758408]; FABP1 [PMID 34480604]; FAH [PMID 34480604]; FAM111B [PMID 24758408]; FAM161A [PMID 24758408]; FBXO32 [PMID 24758408, 34480604]; FCMR [PMID 24758408].
EGF controls expression of FGB [PMID 34480604]; FGF7 [PMID 34480604]; FGG [PMID 34480604]; FHL2 [PMID 24758408]; FLRT3 [PMID 34480604]; FLT1 [PMID 34480604]; FOS [PMID 7588619, 7889942, 8386592, 11145955, 11988758, 15542774 and 6 more]; FOSL1 [PMID 24758408]; FOXD3 [PMID 34480604]; FOXG1 [PMID 34480604]; FRK [PMID 24758408]; FUT8-AS1 [PMID 24758408]; FXYD3 [PMID 24758408]; GAD1 [PMID 24758408]; GADD45A [PMID 34480604]; GALNT10 [PMID 24758408]; GATA6 [PMID 34480604]; GCLC [PMID 34480604]; GCLM [PMID 34480604]; GEM [PMID 24758408]; GFRA2 [PMID 24758408]; GPER1; GPR183 [PMID 34480604]; GPRC5A [PMID 24758408]; GPX2 [PMID 34480604].
EGF controls expression of GRIA2 [PMID 34480604]; GRIA3 [PMID 34480604]; GSTA1 [PMID 34480604]; GSTA2 [PMID 34480604]; GSTO1 [PMID 34480604]; GSTP1 [PMID 34480604]; GUCY1A1 [PMID 34480604]; GULP1 [PMID 24758408]; H2BC14 [PMID 34480604]; HAND2 [PMID 34480604]; HAVCR1 [PMID 34480604]; HBEGF [PMID 24758408]; HDAC11 [PMID 24758408]; HDAC5 [PMID 24758408]; HEG1 [PMID 24758408]; HES5 [PMID 34480604]; HIF1A; HIPK2 [PMID 24758408]; HLA-DRB1 [PMID 24758408]; HLA-DRB6 [PMID 24758408]; HMGCS2 [PMID 34480604]; HMOX1 [PMID 34480604]; HOXA1 [PMID 34480604]; HOXA2 [PMID 34480604]; HOXA5 [PMID 34480604].
EGF controls expression of HOXB3 [PMID 34480604]; HOXD4 [PMID 34480604]; HOXD8 [PMID 34480604]; HR [PMID 24758408]; HSD3B1 [PMID 34480604]; HSPB8 [PMID 24758408]; HSPD1 [PMID 32092105]; ID2 [PMID 24758408]; IFI44 [PMID 34480604]; IFITM10 [PMID 24758408]; IGFBP7 [PMID 34480604]; IGSF5 [PMID 24758408]; IL15RA [PMID 24758408]; IL1R1 [PMID 34480604]; IL20 [PMID 24758408]; IL24 [PMID 24758408]; IL6R [PMID 24758408]; INPP4B [PMID 24758408]; IRS1 [PMID 24758408]; ISG20 [PMID 24758408]; ISL1 [PMID 34480604]; ITGB6 [PMID 24758408]; ITPR1 [PMID 24758408]; JUN [PMID 15542774, 24758408]; JUNB [PMID 24758408].
EGF controls expression of KANSL1L [PMID 24758408]; KBTBD6 [PMID 24758408]; KCNK5 [PMID 24758408]; KEAP1 [PMID 34480604]; KLF6 [PMID 24758408]; KLK3; KMT5B [PMID 24758408]; KRT20 [PMID 24758408]; KRT6A [PMID 34480604]; LCK [PMID 34480604]; LEF1 [PMID 34480604]; LGALS8 [PMID 24758408]; LIF [PMID 24758408]; LIPH [PMID 24758408]; LMO7 [PMID 24758408]; LONRF2 [PMID 24758408]; LOXL1 [PMID 24758408]; LUM [PMID 34480604]; LXN [PMID 24758408]; MACF1 [PMID 24758408]; MAFF [PMID 24758408]; MAFG [PMID 34480604]; MAP2 [PMID 29698629]; MAPK1; MAPK3.
EGF controls expression of MBOAT1 [PMID 24758408]; MCL1 [PMID 24758408]; MCM2 [PMID 24758408]; MCM4 [PMID 24758408]; MCM5 [PMID 24758408]; MCM7 [PMID 24758408]; MERTK [PMID 24758408]; MICB [PMID 24758408]; MIR21 [PMID 24758408]; MITF [PMID 24758408]; MKI67 [PMID 35385781]; MLIP [PMID 34480604]; MMP1 [PMID 34480604]; MMP14; MMP2; MMP9; MPPED2 [PMID 24758408]; MPZL1 [PMID 34480604]; MREG [PMID 24758408]; MSMB [PMID 24758408]; MT2A [PMID 28507149]; MTHFD1L [PMID 24758408]; MUC5AC; MYADM [PMID 24758408]; MYC [PMID 24758408].
EGF controls expression of MYL4 [PMID 34480604]; NAV2 [PMID 24758408]; NBPF4 [PMID 24758408]; NEFL [PMID 29698629]; NEFM [PMID 29698629]; NEUROG2 [PMID 34480604]; NFATC2 [PMID 24758408]; NFKBIZ [PMID 24758408]; NHERF1 [PMID 24758408]; NHS [PMID 24758408]; NKX2-2 [PMID 17196394]; NME7 [PMID 24758408]; NOLC1 [PMID 24758408]; NQO1 [PMID 34480604]; NR2F1 [PMID 34480604]; NR2F2 [PMID 24758408, 34480604]; NT5E [PMID 24758408]; NVL [PMID 24758408]; OLFM4 [PMID 21048224]; OLIG2 [PMID 34480604]; OSBPL6 [PMID 24758408]; OSMR [PMID 24758408]; OXTR [PMID 24758408]; PACSIN1 [PMID 24758408]; PADI1 [PMID 24758408].
EGF controls expression of PADI3 [PMID 24758408]; PALS2 [PMID 24758408]; PAPSS2 [PMID 24758408]; PAWR [PMID 24758408]; PCOLCE2 [PMID 24758408]; PDE1A [PMID 34480604]; PEX11A [PMID 24758408]; PGM2L1 [PMID 24758408]; PLAC1 [PMID 24758408]; PLAU; PLAUR; PLEKHH2 [PMID 24758408]; PLK2 [PMID 24758408]; PLN [PMID 34480604]; PMAIP1 [PMID 24758408]; PMEPA1 [PMID 24758408]; PNP [PMID 24758408]; POU5F1 [PMID 34480604]; PPARA [PMID 24758408]; PPM1E [PMID 24758408]; PRAG1 [PMID 24758408]; PRNP [PMID 24758408]; PRSS23 [PMID 24758408]; PSAT1 [PMID 24758408]; PSMB1.
EGF controls expression of PSMB2; PSMB3; PSMB4; PSMB5; PSMB6; PSMB7; PTEN; PTGS2; PXN [PMID 24758408]; RAB31 [PMID 24758408]; RAD50 [PMID 2354210]; RAI14 [PMID 24758408]; RARA [PMID 34480604]; RASD1 [PMID 24758408]; RBL1 [PMID 24758408]; RBM20 [PMID 34480604]; RBMS1 [PMID 24758408]; REEP1 [PMID 24758408]; RELB; RET [PMID 24758408]; RETREG1 [PMID 24758408]; RHOBTB3 [PMID 24758408]; RLN2 [PMID 24758408]; RND1 [PMID 24758408]; RND3 [PMID 24758408].
EGF controls expression of RPRM [PMID 24758408]; RRAD [PMID 34480604]; RUNX2 [PMID 24758408]; SCARB1 [PMID 34480604]; SCN2A [PMID 34480604]; SEMA3B [PMID 24758408]; SEMA3C [PMID 34480604]; SEMA4B [PMID 24758408]; SERPINA1 [PMID 34480604]; SFMBT2 [PMID 24758408]; SFRP2 [PMID 34480604]; SGK1 [PMID 24758408]; SGPL1 [PMID 24758408]; SH3BP5 [PMID 34480604]; SIAH2 [PMID 18629630]; SLC16A1 [PMID 24758408]; SLC1A4 [PMID 24758408]; SLC31A2 [PMID 24758408]; SLC3A2 [PMID 24758408]; SLCO2B1 [PMID 34480604]; SMAD3 [PMID 24758408]; SMOC2 [PMID 24758408]; SNHG17 [PMID 24758408]; SOBP [PMID 24758408]; SOD1 [PMID 32092105].
EGF controls expression of SOD2 [PMID 32092105, 35385781]; SOX1 [PMID 34480604]; SOX10 [PMID 17196394]; SOX2 [PMID 34480604]; SOX3 [PMID 24758408]; SOX9 [PMID 24758408]; SPATA17 [PMID 24758408]; SPTSSB [PMID 34480604]; SQSTM1 [PMID 34480604]; SRXN1 [PMID 34480604]; STARD4 [PMID 24758408]; STAT3; STAU2 [PMID 24758408]; STMN2 [PMID 34480604]; SVIL [PMID 24758408]; SYBU [PMID 24758408]; SYT1 [PMID 24758408]; SYTL2 [PMID 24758408]; SYTL4 [PMID 24758408]; SYTL5 [PMID 24758408]; TAF5L [PMID 24758408]; TBC1D8 [PMID 24758408]; TBX2 [PMID 34480604]; TF [PMID 34480604]; TFAP2A [PMID 34480604].
EGF controls expression of TFAP2B [PMID 34480604]; TFF1; TFPI [PMID 24758408]; TGFA [PMID 8638660, 24758408]; TGFB2 [PMID 24758408]; TGFB3 [PMID 24758408]; TGFBR2 [PMID 24758408]; THBS1 [PMID 24758408]; TIAM1 [PMID 24758408]; TIMP1 [PMID 24758408]; TM4SF1 [PMID 24758408]; TM4SF4 [PMID 34480604]; TMEM229B [PMID 24758408]; TMEM45B [PMID 24758408]; TMPRSS2 [PMID 24758408]; TMPRSS3 [PMID 24758408]; TNFRSF11B [PMID 24758408]; TOP2A; TP53 [PMID 35385781]; TPM1 [PMID 24758408]; TRAF3 [PMID 24758408]; TSKU [PMID 24758408]; TSPAN5 [PMID 24758408]; TTC39A [PMID 24758408]; TTR [PMID 34480604].
EGF controls expression of TXNRD1 [PMID 34480604]; UBALD2 [PMID 24758408]; UGT2A3 [PMID 34480604]; UTRN [PMID 24758408]; VCAM1 [PMID 34480604]; VEGFA [PMID 24758408, 35385781]; VGLL1 [PMID 34480604]; VMP1 [PMID 24758408]; VTN [PMID 34480604]; WDHD1 [PMID 24758408]; WNT3 [PMID 24758408]; XAF1 [PMID 28507149]; XYLT1 [PMID 24758408]; ZFAND2A [PMID 34480604].
EGF controls production of Ca ++ [PMID 11527950]; diglyceride [PMID 11082532]; inositol phosphate [PMID 27542411]; prostaglandin E2 [PMID 17805209]; reactive oxygen species [PMID 35385781].
EGF has its expression controlled by FOS; NOG [PMID 27188386]; TNF.
EGF has its state changed by AQP7 [PMID 11972053, 31773452]; AQP9 [PMID 11972053, 19341753, 31773452]; AS3MT [PMID 28537708, 31773452]; CTSL [PMID 23968587, 31773452]; EGFR [PMID 31773452]; ERBB2 [PMID 31773452]; GSTO1 [PMID 16930657, 31773452]; PNP [PMID 12928150, 19248796, 31773452]; SLCO1B1 [PMID 16479312, 31773452].
EGF is affected by (+)-taxifolin [PMID 17541156]; (-)-epigallocatechin 3-gallate [PMID 17616711, 20346928, 20706672]; (20S)-ginsenoside Rg3 [PMID 25824408]; 1,2,5,6,9,10-hexabromocyclododecane [PMID 26718265]; 1-chloro-2,4-dinitrobenzene [PMID 20146380]; 17beta-estradiol [PMID 16901965, 19395996, 21185374]; 2,2',4,4',5,5'-hexachlorobiphenyl [PMID 26238599, 29329451]; 2,3,7,8-tetrachlorodibenzodioxine [PMID 2033054, 6309801, 8430419, 9605431, 9664232, 9787404 and 1 more]; 2-(2-amino-3-methoxyphenyl)chromen-4-one [PMID 10564177, 15466214, 15531749, 15613483, 15947004, 17077316 and 6 more]; 2-Hydroxy-6-(8,11,14-pentadecatrienyl)benzoic acid [PMID 18349320]; 2-methoxy-17beta-estradiol [PMID 30779072]; 3,3',4,4',5-pentachlorobiphenyl [PMID 29329451]; 3,3',5,5'-tetrabromobisphenol A [PMID 26718265]; 4,4'-sulfonyldiphenol [PMID 33605785]; Arsenic [PMID 36861143]; Arsenic Trioxide [PMID 15073043, 26238599, 32337366]; BKM120 [PMID 36139627]; CGP 52608 [PMID 28238834]; Copper [PMID 20971185]; Dasatinib [PMID 20664932]; Glucose [PMID 8638660]; Gold [PMID 27634460]; ICI-164384 [PMID 21048224]; LY294002 [PMID 15040022, 16343977, 16472761, 16619521, 16848764, 18214481 and 6 more]; N-acetyl-L-cysteine [PMID 11214823, 26138014, 30265530, 32092105].
EGF is affected by N-acetylsphingosine [PMID 11082532]; N-benzyloxycarbonyl-L-leucyl-L-leucyl-L-leucinal [PMID 22766066, 31806706]; N-methyl-N'-nitro-N-nitrosoguanidine [PMID 15708576]; N-methylnicotinate [PMID 33148531]; Osajin [PMID 20706672]; PP2 [PMID 14737115, 19593637, 21145940, 27087131]; PhIP [PMID 20816883]; Pomiferin [PMID 20706672]; Resveratrol [PMID 14739659, 16343977, 21942447, 23127547]; Rhein [PMID 21457705]; Rosavin [PMID 20706672]; S-(1,2-dichlorovinyl)-L-cysteine [PMID 35811015]; SB 203580 [PMID 22766066]; Silver [PMID 26551752]; T-2 toxin [PMID 34581912]; U0126 [PMID 12566304, 15103026, 16175315, 16848764, 18214481, 21613822 and 7 more]; adenosine [PMID 34070360]; afatinib [PMID 28787001]; aflatoxin B1 [PMID 19770486, 20106945, 28965971]; all-trans-retinoic acid [PMID 23830798]; amiodarone [PMID 26515726]; anthra[1,9-cd]pyrazol-6(2H)-one [PMID 15961274, 21613822, 22766066]; arsenite(3-) [PMID 31773452]; atrazine [PMID 29329451]; baicalein [PMID 25625231].
EGF is affected by baicalin [PMID 25625231]; belinostat [PMID 27188386]; benzo[a]pyrene [PMID 27901495]; bicalutamide [PMID 15466214]; bis(2-chloroethyl) sulfide [PMID 17266442]; bisphenol A [PMID 11011959, 25181051, 30022450, 31230753, 31771501, 32353937 and 1 more]; bisphenol F [PMID 31601247]; cadmium atom [PMID 26006730]; cadmium dichloride [PMID 26138014]; calcitriol [PMID 21592394]; canertinib [PMID 1688559, 1706616, 2022652, 2543678, 7478576, 7556068 and 22 more]; cannabidiol [PMID 31250491]; cannabinoid [PMID 31250491]; capsaicin [PMID 21462327]; chelerythrine [PMID 17991733]; chlorogenic acid [PMID 20706672]; chloroquine [PMID 20332299]; cholesterol [PMID 35385781]; chrysin [PMID 25625231]; cisplatin [PMID 30871063]; cobalt dichloride [PMID 26800359]; cordycepin [PMID 32042022, 34070360]; cortisol [PMID 17805209]; crocidolite asbestos [PMID 17331233]; curcumin [PMID 10851300, 15129424, 15486348, 18214481].
EGF is affected by cyclosporin A [PMID 20106945]; dactolisib [PMID 24758408]; daunorubicin [PMID 11082532]; deoxynivalenol [PMID 27757495]; dexamethasone [PMID 10807665, 17077316]; dihydromyricetin [PMID 36807944]; dorsomorphin [PMID 27188386]; doxorubicin [PMID 29803840]; entinostat [PMID 26272509, 27188386]; erlotinib hydrochloride [PMID 21613822, 21787763, 22553343, 25625231, 30364229]; ethanolamine [PMID 15802876]; farnesol [PMID 24587105]; fulvestrant [PMID 19395996, 19593637, 20206645]; galangin [PMID 25625231]; gallic acid [PMID 27087131, 27634460]; gefitinib [PMID 15202007, 15841081, 16243822, 17805209, 17898861, 18927496 and 6 more]; gemcitabine [PMID 20531411]; genistein [PMID 20706672, 23410115]; geranylgeraniol [PMID 24587105]; heparin [PMID 12714831]; hydrogen peroxide [PMID 18480265, 30265530]; ibuprofen [PMID 16340751]; icariside II [PMID 25119583]; indometacin [PMID 12037131, 17805209]; ionomycin [PMID 22317921].
EGF is affected by isoquercitrin [PMID 26109002]; ketoconazole [PMID 23125191]; lead diacetate [PMID 27562236]; leflunomide [PMID 30364229]; leptomycin B [PMID 36534342]; leupeptin [PMID 23125191]; lipopolysaccharide [PMID 18437699, 32800949, 35811015]; lovastatin [PMID 12942316, 19760159]; luteolin [PMID 10556937, 15135307, 22926442]; mercury dibromide [PMID 26272509, 27188386]; methoxyacetic acid [PMID 15103026]; methylmercury chloride [PMID 28001369]; midostaurin [PMID 15542774]; mifepristone [PMID 10807665, 16175315]; mitomycin C [PMID 1502195]; naringin [PMID 22766066]; nevirapine [PMID 19152342]; nickel atom [PMID 24768652, 25583101]; nickel dichloride [PMID 18437699]; niclosamide [PMID 30779072]; nitenpyram [PMID 35568224]; nocodazole [PMID 20807808]; oridonin [PMID 31594861]; osimertinib [PMID 30623574]; ozone [PMID 23033980].
EGF is affected by p-chloromercuribenzoic acid [PMID 26272509, 27188386]; paclitaxel [PMID 18058816, 20807808]; pamidronate [PMID 32337366]; panobinostat [PMID 26272509, 27188386]; paracetamol [PMID 26690555]; perifosine [PMID 30265530]; phenobarbital [PMID 25625231, 30364229]; phenylmercury acetate [PMID 26272509, 27188386]; phorbol 13-acetate 12-myristate [PMID 19447859]; primaquine [PMID 23125191]; progesterone [PMID 16175315]; pterostilbene [PMID 19447859]; puerarin [PMID 20706672]; pyrrolidine dithiocarbamate [PMID 16340751]; quercetin [PMID 10556937, 12469199, 12888923, 15135307, 16619521, 21308698]; sirolimus [PMID 21187475]; sodium arsenite [PMID 30137596, 32599262, 37682722]; sorafenib [PMID 17664273, 21187475]; sotorasib [PMID 36139627]; stattic [PMID 24627483]; staurosporine [PMID 15542774]; sulindac [PMID 12566304]; sunitinib [PMID 31533062]; tamoxifen [PMID 19395996, 24758408]; tephrosin [PMID 20056314].
EGF is affected by teriflunomide [PMID 30364229]; testosterone [PMID 21592394, 33359661]; tetrathiomolybdate(2-) [PMID 18480265]; thapsigargin [PMID 17991733]; trametinib [PMID 36139627]; triadimefon [PMID 26238599]; trichostatin A [PMID 24935251, 26272509, 27188386]; triphenyl phosphate [PMID 35776891]; tyrphostin AG 1478 [PMID 11309286, 11527950, 16472761, 17656145, 19749156, 21185374 and 8 more]; valproic acid [PMID 15103026, 23179753, 24383497, 25979313, 26272509, 27188386]; vorinostat [PMID 27188386]; wortmannin [PMID 25856345, 26385184].
EGF is in a complex with EGFR; RORA.